PARD3 (par-3 partitioning defective 3 homolog (C. elegans))
Signalling relations curated in SPIKE. Organism: Homo sapiens.

Member of: DDR1-PAR6 (complex)
Interacts with: F11R [PMID 17057644]; PNMA1 (Y2H) [PMID 14676191, 17145710]; AHSA1 [PMID 17474147]; NCOA1 [PMID 17474147]; NECTIN3 (IP) [PMID 16189514]; TIAM1 (IP) [PMID 17053785]; SMAD7 [PMID 12650946]; SMAD2 [PMID 12650946]; SMAD4 [PMID 12650946]; SMAD3 [PMID 12650946]; PARD6B (Y2H) [PMID 14676191, 15782111, 17145710]; NCK1 [PMID 17474147]; JAM3 [PMID 17057644]; JAM2 [PMID 17057644]; STK11 (IP) [PMID 14676191]; CSK (IP) [PMID 17053785]; PLCG1 [PMID 17474147]; PLCB3 (IP) [PMID 15782111]; PRKCI (Y2H) [PMID 14676191, 17145710]; MTTP [PMID 17474147]; SLK [PMID 17474147]; EIF1B (Y2H) [PMID 17145710]; CDC42 (IP) [PMID 16189514]; LIMK2 (IP) [PMID 17053785]; YWHAH (Y2H) [PMID 14676191, 17145710]
Interacts with: YWHAG (Y2H) [PMID 17145710, 17353931]; YWHAZ (Y2H) [PMID 15161933, 17145710]; YWHAB (Y2H) [PMID 15324660, 17145710, 17353931]; PLC-beta (IP) [PMID 15782111]; SFN [PMID 15778465]; CTNNB1 (IP) [PMID 17057644]; CDH5 [PMID 17057644]; PARD6A (IP) [PMID 11257119, 16189514, 17057644]; GRB2 [PMID 17474147]; CTNNA1 (IP) [PMID 17057644]